Pathway figure: TGFB antagonists and inhibitors
Paper: The Dual Role of TGFβ in Human Cancer: From Tumor Suppression to Cancer Metastasis. Jean-Jacques Lebrun. ISRN Mol Biol. 2012;2012:381428. PMC4899619, F5
Candidate Homo sapiens genes, from OCR of the figure and alias matching: LINC01150, IDI1, SMAD4, UTS2R, SLC14A2, TGFB1, TGFB2, TGFB3, CDKN1A, TCEAL1, NSG1, H3P16, NR2C1, TNFRSF14, TMEFF2, TAS1R2, DEPDC7, TXNRD3, TRI-AAT9-1, TAAR2, SMAD1, SMAD5, SMAD6, SMAD7, SMAD9, SMAD2, SMAD3

Caption: TGFβ antagonists and inhibitors. Blocking the TGFβ signaling pathway provides for a unique therapeutic opportunity against tumor metastasis. As such, several approaches to develop new therapeutic tools that would interfere with TGFβ signaling have been undertaken in recent years. Blocking antibodies, peptide inhibitors, kinase inhibitors, soluble receptors, and antisense oligonucleotides are all being tested, some of which are at different phases of clinical trials. In future, more specific approaches may involve targeting specific microRNAs or making use of RNA interference approaches to block expression of specific downstream TGFβ pro-metastatic targets (e.g., p21).
